A pathway in Anopheles gambiae.

Steps of the pathway:
- dsDNA -> 5

Also drawn, without a connecting line: TFIID (AgaP_AGAP006573 (Ilk), AgaP_AGAP003135 (Taf12), AgaP_AGAP008045 (Taf13), AgaP_AGAP011678 (Taf5), AgaP_AGAP004254 (LOC1274098), AgaP_AGAP003094 (Taf9), AgaP_AGAP010493 (Taf7)); TFIIA (AgaP_AGAP004370 (TfIIA-S)); TFIIE (AgaP_AGAP006355 (TfIIEalpha), AgaP_AGAP005382 (TfIIEbeta)); RNA polymerase III; (small stable RNAs) (AgaP_AGAP008151 (RpIII128), POLR3K, AgaP_AGAP012122 (Polr3H), AgaP_AGAP004480 (RpIIIC53), AgaP_AGAP005922 (Polr3E)); TFIIB (AgaP_AGAP009558 (TfIIB)); TFIIH (AgaP_AGAP002646 (Cdk7), AgaP_AGAP010559 (Ssl1), AgaP_AGAP012169 (hay), AgaP_AGAP010984 (mrn), AgaP_AGAP008522 (Tfb4), AgaP_AGAP002988 (Xpd), AgaP_AGAP011110 (Tfb1), AgaP_AGAP008417 (CycH), AgaP_AGAP008991 (Mat1)); TFIIF (AgaP_AGAP007002 (TfIIFbeta)); POLR1A; AgaP_AGAP007810 (RpII215); POLR2K; AgaP_AGAP009539 (RpI135); AgaP_AGAP003648 (RpII140); AgaP_AGAP012397 (Rpb8); POLR1D; AgaP_AGAP010321 (RpII33); AgaP_AGAP008393 (RpII15); AgaP_AGAP001792 (bor); AgaP_AGAP010064 (Rpb5); AgaP_AGAP009209 (Rpb11); AgaP_AGAP005873 (RpII18); AgaP_AGAP002121 (Rpb7); AgaP_AGAP010958 (Tbp)

Gene products (38): RpII215, RpIII128, Cdk7, TfIIA-S, Ilk, TfIIFbeta, TfIIB, Polr3K, Taf12, Ssl1, Tbp, RpII140, Rpb5, RpII33, hay, Polr3H, mrn, Taf13, bor, Tfb4, Taf5, Rpb7, RpI135, RpIIIC53, Xpd, RpII15, Tfb1, Rpb11, LOC1274098, TfIIEalpha, CycH, Polr3E, Rpb8, Taf9, Mat1, TfIIEbeta, RpII18, Taf7

Pathway name: Eukaryotic transcription initiation
Anopheles gambiae pathway, WikiPathways WP1238
This pathway was inferred from Homo sapiens pathway WP405(r29565)] with a 90% conversion rate.
Classified as: transcription pathway

In eukaryotes, RNA polymerase, and therefore the initiation of transcription, requires the presence of a core promoter sequence in the DNA. RNA polymerase is able to bind to core promoters in the presence of various specific transcription factors. The most common type of core promoter in eukaryotes is a short DNA sequence known as a TATA box. The TATA box, as a core promoter, is the binding site for a transcription factor known as TATA binding protein (TBP), which is itself a subunit of another transcription factor, called Transcription Factor II D (TFIID). After TFIID binds to the TATA box via the TBP, five more transcription factors and RNA polymerase combine around the TATA box in a series of stages to form a preinitiation complex. One transcription factor, DNA helicase, has helicase activity and so is involved in the separating of opposing strands of double-stranded DNA to provide access to a single-stranded DNA template. However, only a low, or basal, rate of transcription is driven by the preinitiation complex alone. Other proteins known as activators and repressors, along with any associated coactivators or corepressors, are responsible for modulating transcription rate.

Source: Wikipedia)

Diagram labels: Transcription Initiation Factors (TIFs); RNA polymerase I; RNA polymerase II; (large ribosomal RNAs); (mRNA, snRNPs); TATA Box binding protein; TFIIA; RNA pol II; TFIIF; TFIIE; TFIIH; TFIIB; Gene Regulatory Proteins; TFIID; (recognize surface DNA geometry); TATA; Steps 1) TBP binds TATA box; Steps 2) Association of TIFs and RNA polymerase; Steps 3) DNA melting by association with TFIIH; Steps 4) Transcription elongation by NTPs; Steps 5) RNA elongation with CDT phosphorylation